MNXR194605: reaction in the MetaNetX namespace

Reaction: UDP (MNXM1102128) + gypsogenin 28-beta-D-glucoside (MNXM1128593) = UDP-alpha-D-glucose (MNXM1364019) + gypsogenin (MNXM738190)
Mass and charge balanced.

The same reaction in each source database:
- Rhea 66480: gypsogenin + UDP-alpha-D-glucose = gypsogenin 28-beta-D-glucoside + UDP
